Organism: Bacteroides fragilis (strain YCH46)

Sub-pathway: lipid IV(A) from (3R)-3-hydroxytetradecanoyl-[acyl-carrier-protein] and UDP-N-acetyl-alpha-D-glucosamine
Step 6 of 6: Tetraacyldisaccharide 4'-kinase, gene lpxK (BF3452), UniProt Q64QN6, EC 2.7.1.130
  a lipid A disaccharide + ATP = a lipid IVA + ADP + H(+) [RHEA:67840]
  Function: Transfers the gamma-phosphate of ATP to the 4'-position of a tetraacyldisaccharide 1-phosphate intermediate (termed DS-1-P) to form tetraacyldisaccharide 1,4'-bis-phosphate (lipid IVA).
  Evidence for the pathway: by sequence model

Pathway: lipid IV(A) biosynthesis (glycolipid biosynthesis) in Bacteroides fragilis (strain YCH46).
